Automatic matches of the figure's words to Homo sapiens gene names (unchecked): WTAP, METTL14, METTL3, FTO, ALKBH5, YTHDF2

Caption: m⁶A RNA methylation in Tenon’s fibroblasts and RGCs in glaucoma. A schematic representation of m⁶A RNA methylation in the context of glaucoma is presented. Central to this schematic is the m⁶A machinery, where the "writers" METTL3, METTL14, and WTAP are responsible for the addition of m⁶A marks on specific mRNAs. Conversely, the "erasers" FTO and ALKBH5 facilitate the removal of these modifications, while the "reader" YTHDF2 identifies m⁶A-modified transcripts. In Tenon’s fibroblasts (illustrated in the left panel), TGF-β1 induces upregulation of METTL3, resulting in an increased presence of m⁶A marks on profibrotic transcripts. This process promotes bleb scarring and filtration failure, ultimately leading to elevated IOP. In retinal ganglion cells (RGCs, depicted in the right panel), various stressors influence a METTL3–YTHDF2 axis, which modifies m⁶A marks on transcripts that regulate ferroptosis and autophagy. This modulation leads to dysregulation of ferroptosis and autophagy, contributing to RGC loss. Collectively, these instances underscore the role of m⁶A-dependent post-transcriptional regulation as an additional epigenetic mechanism that links subconjunctival fibrosis in the outflow pathway with neurodegeneration in glaucoma
Paper: Epigenetics of glaucoma in the trabecular meshwork. Zhihao Liu, et al. Clin Epigenetics. 2026;18(NA). PMC12837036, F6
Pathway figure: m⁶A RNA methylation in Tenon’s fibroblasts and RGCs in glaucoma
